PTF1A related regulatory pathway
Homo sapiens pathway, WikiPathways WP4147
This pathway was inferred from Mus musculus pathway WP201 (rev 69113)] with a 81.0% conversion rate.
Classified as: transcription factor mediated signaling pathway

By summarizing published data together with our own results, this pathway shows a complicated relationships between transcriptional factors, miRNAs and some functional genes which are correlated together to generate a whole sight in early mouse development centered around Ptf1a, although there are some hypothetical relationships and the distinct development of dorsal and ventral pancreas in very early stage is neglected.

Steps of the pathway (the order is not curated; it follows the arrows of the diagram):
1. KAT2B -> PTF1A (PMID 18834332)
2. PTF1A is linked to High level
3. PTF1A -> Acinar-specific genes (with RBPJL; PMID 17938243)
4. PTF1A -> NKX6-1 (PMID 18519637)
5. PTF1A -> PROX1 (PMID 18519637)
6. PTF1A -> Pancreas specification (PMID 18519637)
7. High level -| Endocrine pancreas (PMID 18519637)
8. High level -> Exocrine pancreas (PMID 18519637)
9. NKX6-1 -> Endocrine pancreas (PMID 9603781, 10938085)
10. PROX1 -> Endocrine pancreas (PMID 16122728)
11. CTNNB1 -> PTF1A (PMID 17222338)
12. FGF10 -> PTF1A (PMID 16386727)
13. miR-18a -| PTF1A (Our unpublished data)
14. miR-145 -| PTF1A (Our unpublished data)
15. miR-495 -| PTF1A (Our unpublished data)
16. NOTCH1 -> HES1 (PMID 16201968)
17. HES1 -| PTF1A (PMID 16201968)
18. RBPJ -> PDX1 (with PTF1A; PMID 17803961, 17403901)
19. PDX1 -> Pancreas specification
20. RBPJ -> HES1 (PMID 17849436)
21. RBPJ -> RBPJL (with PTF1A; PMID 17938243)
22. RBPJ -> PDX1 (PMID 17849436)
23. PDX1 -> Exocrine pancreas
24. Low level is linked to PTF1A
25. Low level -> Endocrine pancreas (PMID 18519637)
26. Chymotrypsinogen -> Exocrine pancreas

Gene products (11): PDX1, RBPJ, NKX6-1, CTNNB1, HES1, PROX1, NOTCH1, FGF10, KAT2B, RBPJL, PTF1A

Diagram labels: Symbols:; Documented interaction, positive; Proved interaction from our study, negative; Documented interaction, not in mouse
References:
- Dong, P D et al. (2008) Graded levels of Ptf1a differentially regulate endocrine and exocrine fates in the developing pancreas Genes Dev. PMID 18519637
- Fujikura, J et al. (2007) Rbp-j regulates expansion of pancreatic epithelial cells and their differentiation into exocrine cells during mouse development Dev Dyn. PMID 17849436
- Miyatsuka, T et al. (2007) Ptf1a and RBP-J cooperate in activating Pdx1 gene expression through binding to Area III Biochem Biophys Res Commun. PMID 17803961
- Wiebe, P O et al. (2007) Ptf1a binds to and activates area III, a highly conserved region of the Pdx1 promoter that mediates early pancreas-wide Pdx1 expression Mol Cell Biol. PMID 17403901
- Junfeng Wang et al. (2005) Prox1 activity controls pancreas morphogenesis and participates in the production of "secondary transition" pancreatic endocrine cells Developmental Biology. PMID 16122728
- Oster A et al. (1998) Rat endocrine pancreatic development in relation to two homeobox gene products (Pdx-1 and Nkx 6.1) J Histochem Cytochem. PMID 9603781
- Watada H et al. (2000) Transcriptional and Translational Regulation of -Cell Differentiation Factor Nkx6.1 J Biol Chem. PMID 10938085
- Ghosh, B et al. (2006) Interactions between hairy/enhancer of split-related proteins and the pancreatic transcription factor Ptf1-p48 modulate function of the PTF1 transcriptional complex Biochem J. PMID 16201968
- Jacquemin, P et al. (2006) An endothelial-mesenchymal relay pathway regulates early phases of pancreas development Dev Biol. PMID 16386727
- Masui, T et al. (2007) Early pancreatic development requires the vertebrate Suppressor of Hairless (RBPJ) in the PTF1 bHLH complex Genes Dev. PMID 17938243
- Wells, J M et al. (2007) Wnt/beta-catenin signaling is required for development of the exocrine pancreas BMC Dev Biol. PMID 17222338
- Rodolosse, A et al. (2008) P/CAF modulates the activity of the transcription factor p48/PTF1a involved in pancreatic acinar differentiation Biochem J. PMID 18834332